Relations of Homo sapiens HS6ST1 in Recon X, through Pathway Commons
Pathway Commons derived these pairs by rule from the database's reactions. Any PMIDs belong to those reactions, and may not test the pair.

HS6ST1 catalyses a step that follows the step catalysed by HS2ST1 [PMID 9455484, 9535912, 10187838, 10677367, 12492399, 12512855 and 1 more]; SLC35B2 [PMID 8619989, 9535912, 10644753, 12492399, 12512855, 12716889 and 2 more].
HS6ST1 catalyses a step that precedes the step catalysed by HS3ST1 [PMID 9346953, 9535912, 9988767, 12138164, 12492399, 12512855 and 2 more]; HS3ST4 [PMID 9346953, 9535912, 9988767, 12138164, 12492399, 12512855 and 2 more]; HS3ST5 [PMID 9346953, 9535912, 9988767, 12138164, 12492399, 12512855 and 2 more].
HS6ST1 controls consumption of 3'-phosphonato-5'-adenylyl sulfate(4-) [PMID 9535912, 10644753, 12492399, 12512855, 14702039].
HS6ST1 controls production of adenosine 3',5'-bismonophosphate(4-) [PMID 9535912, 10644753, 12492399, 12512855, 14702039].